microRNA: rno-miR-329-3p
Species: Rattus norvegicus
Database: miRTarBase
Content: experimentally tested microRNA to target interactions; genes are those of the organism named

Repressed targets with strong evidence (1):
- E2f1 (E2F transcription factor 1): Luciferase reporter assay, Western blotting (site CACUGUGUACCUGGGGUGUGUG); PMID 35786376
